Regulator: ZEB2 (zinc finger E-box binding homeobox 2)
Species: Homo sapiens
Database: CollecTRI2
Regulator class: DNA-binding transcription factor
Content: signed links from curated resources and from text mining of abstracts (ExTRI2); counts in brackets are statements of an increase or a decrease

Activated targets (64):
- MMP14 (matrix metallopeptidase 14): ExTRI2; PMID 15026811
- PDGFRB (platelet derived growth factor receptor beta): ExTRI2 (2 up, 0 down); PMID 19107131
- POU5F1 (POU class 5 homeobox 1): ExTRI2, TRRUST (2 up, 0 down); PMID 23049906, 34211089
- LOXL2 (lysyl oxidase like 2): ExTRI2; PMID 32686768
- CLDN5 (claudin 5): ExTRI2; PMID 34334113
- FCER1A (Fc epsilon receptor Ia): ExTRI2; PMID 22561153
- ETS1 (ETS proto-oncogene 1, transcription factor): ExTRI2 (2 up, 0 down); PMID 30790340
- MMP2 (matrix metallopeptidase 2): ExTRI2, GEREDB, NTNU Curated (5 up, 0 down); PMID 15742334, 16391805, 15026811, 22350782, 31599407
- CCND1 (cyclin D1): ExTRI2, NTNU Curated (3 up, 6 down); PMID 19424592, 29416649, 17855508, 31599407, 22761708
- PTMA (prothymosin alpha): ExTRI2; PMID 33398012
- VIM (vimentin): ExTRI2, TRRUST, GEREDB, NTNU Curated, DoRothEA_A (20 up, 4 down); PMID 22227038, 16568083, 19806322, 17615296, 29416649, 29893466, 33419811, 25961171 and 11 more
- PLCG2 (phospholipase C gamma 2): ExTRI2; PMID 22561153
- LIFR (LIF receptor subunit alpha): ExTRI2; PMID 28411194
- MYC (MYC proto-oncogene, bHLH transcription factor): ExTRI2 (2 up, 0 down); PMID 31599407, 22761708
- CCN2 (cellular communication network factor 2): ExTRI2; PMID 34724064
- FOXG1 (forkhead box G1): ExTRI2; PMID 36353360
- ERCC1 (ERCC excision repair 1, endonuclease non-catalytic subunit): ExTRI2 (2 up, 0 down); PMID 33931939
- SOX1 (SRY-box transcription factor 1): ExTRI2; PMID 22594450
- CX3CR1 (C-X3-C motif chemokine receptor 1): ExTRI2; PMID 33980468
- FN1 (fibronectin 1): ExTRI2, GEREDB (3 up, 0 down); PMID 19806322, 34724064
- ANGPT1 (angiopoietin 1): ExTRI2, NTNU Curated (2 up, 0 down); PMID 21355089
- TMSB4X (thymosin beta 4 X-linked): ExTRI2; PMID 33398012
- TRPC6 (transient receptor potential cation channel subfamily C member 6): ExTRI2 (4 up, 0 down); PMID 36217796, 31784544
- MYH10 (myosin heavy chain 10): ExTRI2; PMID 30336567
- MERTK (MER proto-oncogene, tyrosine kinase): ExTRI2; PMID 29050198
- ITGA5 (integrin subunit alpha 5): ExTRI2, TRRUST, NTNU Curated (16 up, 0 down); PMID 22227038, 24130169, 29416649
- ALDH1A1 (aldehyde dehydrogenase 1 family member A1): ExTRI2; PMID 34491453
- ACSL4 (acyl-CoA synthetase long chain family member 4): ExTRI2; PMID 38078907
- CXCL8 (C-X-C motif chemokine ligand 8): ExTRI2; PMID 28618162
- GLI2 (GLI family zinc finger 2): ExTRI2; PMID 36683433
- SOD2 (superoxide dismutase 2): ExTRI2; PMID 25659582, 28675952
- TWIST1 (twist family bHLH transcription factor 1): ExTRI2; PMID 30790340
- CDH2 (cadherin 2): ExTRI2, NTNU Curated (5 up, 3 down); PMID 17615296, 25890309, 34211089, 22761708, 19107131, 33252861, 25422078, 25287362
- SIRT1 (sirtuin 1): ExTRI2; PMID 28675952
- FOXE3 (forkhead box E3): ExTRI2, NTNU Curated (3 up, 0 down); PMID 16162653
- PAX6 (paired box 6): ExTRI2; PMID 31024010
- S1PR5 (sphingosine-1-phosphate receptor 5): ExTRI2; PMID 34677611
- PAX7 (paired box 7): ExTRI2; PMID 37819755
- MITF (melanocyte inducing transcription factor): ExTRI2, GOA (3 up, 0 down); PMID 24769727, 32796736
- WNT5A (Wnt family member 5A): ExTRI2 (2 up, 0 down); PMID 19107131
- OTX2 (orthodenticle homeobox 2): ExTRI2; PMID 37819755
- MMP1 (matrix metallopeptidase 1): ExTRI2, NTNU Curated (3 up, 0 down); PMID 21236582, 15026811
- MEF2C (myocyte enhancer factor 2C): ExTRI2 (2 up, 0 down); PMID 19107131
- EDNRA (endothelin receptor type A): ExTRI2 (2 up, 0 down); PMID 19107131
- BCL2 (BCL2 apoptosis regulator): ExTRI2; PMID 29416649
- CDK1 (cyclin dependent kinase 1): ExTRI2; PMID 35732734
- NANOG (Nanog homeobox): ExTRI2; PMID 34211089
- ERCC4 (ERCC excision repair 4, endonuclease catalytic subunit): ExTRI2; PMID 33931939
- GAB2 (GRB2 associated binding protein 2): ExTRI2; PMID 22561153
- ROR2 (ROR family WNT receptor 2): ExTRI2 (2 up, 0 down); PMID 19107131
- OCLN (occludin): ExTRI2; PMID 24573695, 34334113
- TGM2 (transglutaminase 2): ExTRI2 (3 up, 0 down); PMID 36217796
- CDH5 (cadherin 5): ExTRI2 (3 up, 0 down); PMID 25818166, 34334113
- ACTG2 (actin gamma 2, smooth muscle): ExTRI2; PMID 30336567
- E2F1 (E2F transcription factor 1): ExTRI2; PMID 22761708
- FLT1 (fms related receptor tyrosine kinase 1): ExTRI2 (2 up, 0 down); PMID 25818166
- VEGFA (vascular endothelial growth factor A): ExTRI2 (2 up, 0 down); PMID 29416649
- TYR (tyrosinase): ExTRI2; PMID 34923233
- ROBO1 (roundabout guidance receptor 1): ExTRI2 (2 up, 0 down); PMID 19107131
- PLCG1 (phospholipase C gamma 1): ExTRI2; PMID 22561153
- CDH11 (cadherin 11): ExTRI2, NTNU Curated (5 up, 0 down); PMID 24130169, 29416649
- SMAD7 (SMAD family member 7): ExTRI2; PMID 22365546
- MMP9 (matrix metallopeptidase 9): ExTRI2 (3 up, 0 down); PMID 30790340, 22350782, 31599407
- MYH11 (myosin heavy chain 11): ExTRI2; PMID 30336567

Repressed targets (81):
- LLGL2 (LLGL scribble cell polarity complex component 2): ExTRI2; PMID 21874049
- OXTR (oxytocin receptor): ExTRI2, GEREDB, NTNU Curated (0 up, 3 down); PMID 21079000
- CXCR4 (C-X-C motif chemokine receptor 4): ExTRI2 (0 up, 3 down); PMID 30271956, 21355089, 21233447
- AXIN2 (axin 2): ExTRI2; PMID 34026424, 36445780
- ABCG2 (ATP binding cassette subfamily G member 2 (JR blood group)): ExTRI2 (1 up, 1 down); PMID 32163392
- PCNA (proliferating cell nuclear antigen): ExTRI2; PMID 26936023
- TJP1 (tight junction protein 1): ExTRI2; PMID 29843425
- CPT1C (carnitine palmitoyltransferase 1C): ExTRI2 (0 up, 3 down); PMID 35936710
- MIR429 (microRNA 429): NTNU Curated; PMID 19424592
- TP53 (tumor protein p53): ExTRI2 (1 up, 1 down); PMID 30479019, 23649518
- MIR200B (microRNA 200b): ExTRI2, NTNU Curated (0 up, 2 down); PMID 19424592, 27000495
- CTNNB1 (catenin beta 1): ExTRI2 (2 up, 2 down); PMID 34401997, 22761708, 31599407, 25287362, 27289031
- IL1B (interleukin 1 beta): ExTRI2 (0 up, 2 down); PMID 33326919
- UNC5B (unc-5 netrin receptor B): ExTRI2; PMID 23312517
- VSIG2 (V-set and immunoglobulin domain containing 2): ExTRI2 (0 up, 2 down); PMID 36951067
- ACTA1 (actin alpha 1, skeletal muscle): ExTRI2 (1 up, 1 down); PMID 29893466, 31595443
- EFNB2 (ephrin B2): ExTRI2 (0 up, 2 down); PMID 27470974
- IL6 (interleukin 6): ExTRI2 (1 up, 4 down); PMID 28618162, 33326919, 29318479
- TGFB1 (transforming growth factor beta 1): ExTRI2; PMID 36227097
- EPCAM (epithelial cell adhesion molecule): ExTRI2; PMID 26887353
- GJA1 (gap junction protein alpha 1): ExTRI2, GEREDB, NTNU Curated (0 up, 3 down); PMID 21079000
- HES1 (hes family bHLH transcription factor 1): ExTRI2; PMID 32950463
- PITX3 (paired like homeodomain 3): ExTRI2; PMID 30271956
- MIR183 (microRNA 183): ExTRI2; PMID 28783105
- KDR (kinase insert domain receptor): ExTRI2 (2 up, 1 down); PMID 25818166, 21233447
- CRB3 (crumbs cell polarity complex component 3): ExTRI2; PMID 21874049
- RAB6A (RAB6A, member RAS oncogene family): ExTRI2; PMID 30445998
- SNAI1 (snail family transcriptional repressor 1): ExTRI2 (1 up, 1 down); PMID 22761708, 27933466, 16391805
- NFKBIA (NFKB inhibitor alpha): ExTRI2; PMID 29318479
- ALPL (alkaline phosphatase, biomineralization associated): ExTRI2, GEREDB, NTNU Curated (0 up, 3 down); PMID 11477103, 19424592
- SLC2A1 (solute carrier family 2 member 1): ExTRI2; PMID 36951067
- BCL2L11 (BCL2 like 11): ExTRI2; PMID 36229595
- TNF (tumor necrosis factor): ExTRI2 (0 up, 4 down); PMID 33326919, 29318479
- ACAN (aggrecan): ExTRI2; PMID 36880168
- MIR200A (microRNA 200a): NTNU Curated; PMID 19424592
- MIR203A (microRNA 203a): ExTRI2 (0 up, 2 down); PMID 27589832, 27733346
- MIR30E (microRNA 30e): ExTRI2; PMID 31697999
- ID1 (inhibitor of DNA binding 1): ExTRI2; PMID 32950463
- SOX10 (SRY-box transcription factor 10): ExTRI2 (0 up, 2 down); PMID 34401997, 24297751
- HEPHL1 (hephaestin like 1): ExTRI2; PMID 22623769
- COL1A2 (collagen type I alpha 2 chain): ExTRI2, NTNU Curated (0 up, 4 down); PMID 21236582, 23020145
- TBX1 (T-box transcription factor 1): ExTRI2; PMID 14651851
- VDR (vitamin D receptor): ExTRI2, SIGNOR, NTNU Curated (2 up, 2 down); PMID 11432806, 19502595, 16061479
- RAB25 (RAB25, member RAS oncogene family): ExTRI2 (0 up, 4 down); PMID 30445998
- ID2 (inhibitor of DNA binding 2): ExTRI2 (0 up, 2 down); PMID 27185854
- FOXD3 (forkhead box D3): ExTRI2; PMID 24297751
- MTA3 (metastasis associated 1 family member 3): ExTRI2, IntAct; PMID 26028330
- CDH1 (cadherin 1): ExTRI2, HTRI, TRRUST, TFactS, SIGNOR, NTNU Curated, DoRothEA_A (6 up, 157 down); PMID 16273209, 11430829, 20053763, 20682777, 22227038, 23376074, 15311212, 15026811 and 115 more
- EDNRB (endothelin receptor type B): ExTRI2 (1 up, 2 down); PMID 28203609, 28063956, 34401997, 27294512
- TERT (telomerase reverse transcriptase): ExTRI2, GOA, NTNU Curated (0 up, 4 down); PMID 12837246, 19424592, 21645397
- CD274 (CD274 molecule): ExTRI2; PMID 37777155, 35486851
- IGLL1 (immunoglobulin lambda like polypeptide 1): ExTRI2; PMID 26887353
- EDN3 (endothelin 3): ExTRI2; PMID 34401997
- MEOX2 (mesenchyme homeobox 2): ExTRI2, TRRUST, GOA, SIGNOR, GEREDB, DoRothEA_A (0 up, 11 down); PMID 20516212, 24155330
- MIR200C (microRNA 200c): ExTRI2 (0 up, 2 down); PMID 26887353, 29666469, 30280445, 25798844
- EHMT2 (euchromatic histone lysine methyltransferase 2): ExTRI2, IntAct; PMID 26028330
- ACTA2 (actin alpha 2, smooth muscle): ExTRI2 (1 up, 1 down); PMID 34724064, 28884252
- IL7R (interleukin 7 receptor): ExTRI2 (1 up, 1 down); PMID 26503445, 25565005
- SOX2 (SRY-box transcription factor 2): ExTRI2 (1 up, 2 down); PMID 28203609, 27294512, 27294509, 16598713
- MIR145 (microRNA 145): ExTRI2; PMID 25296715
- CXADR (CXADR cell adhesion molecule): ExTRI2, TRRUST (0 up, 2 down); PMID 10487759, 21791114
- ESRP1 (epithelial splicing regulatory protein 1): ExTRI2; PMID 26887353
- IL2 (interleukin 2): ExTRI2 (0 up, 4 down); PMID 26503445, 28438897
- NR4A2 (nuclear receptor subfamily 4 group A member 2): ExTRI2; PMID 30271956
- PDIA2 (protein disulfide isomerase family A member 2): ExTRI2; PMID 36951067
- WNT2 (Wnt family member 2): ExTRI2; PMID 34401997
- GRHL2 (grainyhead like transcription factor 2): ExTRI2; PMID 34111109
- GALNT3 (polypeptide N-acetylgalactosaminyltransferase 3): ExTRI2 (1 up, 1 down); PMID 29516288
- ESRP2 (epithelial splicing regulatory protein 2): ExTRI2, NTNU Curated (0 up, 3 down); PMID 22037216
- NKX2-1 (NK2 homeobox 1): ExTRI2; PMID 32031527
- SFRP1 (secreted frizzled related protein 1): ExTRI2, GEREDB, NTNU Curated (0 up, 5 down); PMID 17644613, 19424592, 23352789
- P4HB (prolyl 4-hydroxylase subunit beta): ExTRI2; PMID 36951067
- ZEB1 (zinc finger E-box binding homeobox 1): ExTRI2, GOA (1 up, 3 down); PMID 24769727, 16598713, 33712555, 32163392
- HEY2 (hes related family bHLH transcription factor with YRPW motif 2): ExTRI2; PMID 28203609, 27294509
- TMED2 (transmembrane p24 trafficking protein 2): ExTRI2; PMID 21036153
- CLDN4 (claudin 4): ExTRI2, NTNU Curated (0 up, 2 down); PMID 19424592
- NRP1 (neuropilin 1): ExTRI2 (0 up, 2 down); PMID 34215578
- KRT8 (keratin 8): ExTRI2; PMID 25082886
- KIF5A (kinesin family member 5A): ExTRI2; PMID 38028604
- LEF1 (lymphoid enhancer binding factor 1): ExTRI2; PMID 35139734
- ELF5 (E74 like ETS transcription factor 5): ExTRI2; PMID 36683433

Targets with no sign in the literature, given a positive sign by the database's default rules (18):
- ITGAV (integrin subunit alpha V): ExTRI2; PMID 35927660
- PGF (placental growth factor): ExTRI2; PMID 26824454
- BCL11B (BCL11 transcription factor B): ExTRI2; PMID 26186352
- CD80 (CD80 molecule): ExTRI2; PMID 35486851
- PKD1 (polycystin 1, transient receptor potential channel interacting): ExTRI2; PMID 27591083
- NR1H3 (nuclear receptor subfamily 1 group H member 3): ExTRI2; PMID 30076102
- GLIS3 (GLIS family zinc finger 3): ExTRI2; PMID 27591083
- SOX6 (SRY-box transcription factor 6): ExTRI2; PMID 32253238
- MTA1 (metastasis associated 1): ExTRI2; PMID 33145366
- KLF5 (KLF transcription factor 5): ExTRI2; PMID 32965165
- GJB2 (gap junction protein beta 2): TFactS
- NIN (ninein): ExTRI2; PMID 25741725
- ARHGAP31 (Rho GTPase activating protein 31): ExTRI2; PMID 37927751
- HNF1B (HNF1 homeobox B): ExTRI2; PMID 27591083
- IRF8 (interferon regulatory factor 8): ExTRI2; PMID 31406377
- BMP1 (bone morphogenetic protein 1): ExTRI2; PMID 37890485
- ESR1 (estrogen receptor 1): NTNU Curated; PMID 24771346
- NTF3 (neurotrophin 3): ExTRI2; PMID 25085976
